Kombucha tea-induced apoptosis in cancer cells via the mitochondrial pathway
Kombucha tea in cancer care: A review of its anti-cancer potential and role in integrative oncology. Maryam Sarshar, et al. Avicenna J Phytomed. 2026;16(3). PMC13180247, F3

Proposed mechanism of kombucha tea-induced apoptosis in cancer cells via the mitochondrial pathway. Kombucha tea upregulates pro-apoptotic proteins (Bax, P21, and P53; green arrows) and downregulates the anti-apoptotic protein Bcl-2 (red arrow), leading to increased mitochondrial membrane permeability. This results in the release of cytochrome C, which, together with APAF-1 and pro-caspase-9, activates initiator caspase 9. Subsequently, executioner caspases (caspase-3, -6, and -7) are activated, leading to DNA fragmentation and apoptosis
